CFB (complement factor B)
Signalling relations curated in SPIKE. Organism: Homo sapiens.

- Upstream: ISGF3 activates (+) CFB by transcription regulation [Huang 2001, PMID 11745388]
- Interacts with: CFP (IP) [PMID 16189514]